MNXR150057: 4'-methoxyisoflavone 2'-hydroxylase

Reaction: pseudobaptigenin (MNXM3346) + a reduced flavin (MNXM728238) + O2 (MNXM735438) = 2',7-dihydroxy-4',5'-methylenedioxyisoflavone (MNXM6059) + an oxidized flavin (MNXM729100) + H2O (WATER)
Not balanced or not checked.
Compounds:
- pseudobaptigenin (MNXM3346; chebi:78327), C16H9O5, charge -1, SMILES O=C1C(C2=CC3=C(C=C2)OCO3)=COC2=CC([O-])=CC=C12
- a reduced flavin (MNXM728238; chebi:62787), C12H11N4O2*, charge 0, SMILES [*]N1C2=CC(C)=C(C)C=C2NC2=C1NC(=O)NC2=O
- O2 (MNXM735438; chebi:15379), O2, charge 0, SMILES O=O
- 2',7-dihydroxy-4',5'-methylenedioxyisoflavone (MNXM6059; chebi:80393), C16H10O6, charge 0, SMILES O=C1C2=CC=C(O)C=C2OC=C1C1=C(O)C=C2OCOC2=C1
- an oxidized flavin (MNXM729100; chebi:60531), C12H8N4O2*, charge -1, SMILES [*]N1C2=CC(C)=C(C)C=C2N=C2C(=O)[N-]C(=O)N=C21
- H2O (WATER; mnx:WATER), H2O, charge 0, SMILES [H]O[H]
EC numbers: 1.14.14.89 (4'-methoxyisoflavone 2'-hydroxylase)

The same reaction in each source database:
- MetaCyc RXN-3765: pseudobaptigenin + a reduced [NADPH-hemoprotein reductase] + dioxygen => 2'-hydroxypseudobaptigenin + an oxidized [NADPH-hemoprotein reductase] + H2O
